MNXR130753: succinate-semialdehyde dehydrogenase (NAD(+))

Reaction: NADH + Methyl hydrogen succinate = Succinate semialdehyde methyl ester + NAD(+) + H2O
Not balanced or not checked.
Compounds:
- NADH (MNXM10; chebi:57945), C21H27N7O14P2, charge -2, SMILES NC(=O)C1=CN([C@@H]2O[C@H](COP(=O)([O-])OP(=O)([O-])OC[C@H]3O[C@@H](N4C=NC5=C4N=CN=C5N)[C@H](O)[C@@H]3O)[C@@H](O)[C@H]2O)C=CC1
- Methyl hydrogen succinate (MNXM1370564; sabiorkM:26921)
- Succinate semialdehyde methyl ester (MNXM169136; sabiorkM:26922)
- NAD(+) (MNXM8; chebi:57540), C21H26N7O14P2, charge -1, SMILES NC(=O)C1=CC=C[N+]([C@@H]2O[C@H](COP(=O)([O-])OP(=O)([O-])OC[C@H]3O[C@@H](N4C=NC5=C4N=CN=C5N)[C@H](O)[C@@H]3O)[C@@H](O)[C@H]2O)=C1
- H2O (WATER; mnx:WATER), H2O, charge 0, SMILES [H]O[H]
EC numbers: 1.2.1.24 (succinate-semialdehyde dehydrogenase (NAD(+)))

The same reaction in each source database:
- SABIO-RK 11739: NAD+ + H2O + Succinate semialdehyde methyl ester = NADH + H+ + Methyl hydrogen succinate
